Pathway figure: Schematic description of the MSR
Paper: Mapping the crossroads of immune activation and cellular stress response pathways. Nuno Cláudio, et al. EMBO J. 2013 May 2;32(9):1214-1224. PMC3642686, Figure 4
Possible Homo sapiens genes, matched automatically to the figure's text: TRAF2, EIF2A, XBP1, IRF3, IRF7, IRF5, ATF4

Caption: Schematic description of the MSR. During the MSR, microbes- and virus-associated molecular patterns (e.g., LPS) are sensed directly or indirectly by different receptors, such as Toll-like-receptors (TLRs), Rig I-like receptors (RLRs) or the dsRNA-sensing kinase (PKR), which through complex signalling cascades, involving the TRIF adaptor and different TRAF ubiquitin ligase, leads to the nuclear translocation of NFkB or IRF-3, and subsequent IFN-I and inflammatory cytokines transcription. Microbial detection leads also to GADD34 expression, which, however, in this context has little effect on controlling global translation, while participates in the regulation of cytokine production both at the translational and transcriptional level. During the MSR, XBP1 splicing levels varies greatly according to cell models and microbe stimulus used; however, a striking distinctive feature of this pathway is the translational inhibition of CHOP synthesis, together with enhanced level of eIF2α de-phosphorylation, GADD34 and expression. GADD34, ATF4 and XBP1 are likely to favour the expression of cytokines through the targeting of yet undefined partners at the translational, signal transduction and transcriptional level. Cross-talks between the UPR and MSR clearly exist, and the direct activation of the TRAF2 or RIDD pathway by IRE1 and subsequent inflammatory cytokines transcription could be an example of those commonalities.
